# pyridoxamine 5'-phosphate oxidase
KEGG ortholog K00275
Symbol: pdxH, PNPO
EC: 1.4.3.5

Reactions catalysed:
* Pyridoxamine phosphate + H2O + Oxygen <=> Pyridoxal phosphate + Ammonia + Hydrogen peroxide (R00277)
* Pyridoxine phosphate + Oxygen <=> Hydrogen peroxide + Pyridoxal phosphate (R00278)
* Pyridoxamine + H2O + Oxygen <=> Pyridoxal + Ammonia + Hydrogen peroxide (R01710)
* Pyridoxine + Oxygen <=> Pyridoxal + Hydrogen peroxide (R01711)

Pathways:
* Vitamin B6 metabolism (map00750)
* Metabolic pathways (map01100)
* Microbial metabolism in diverse environments (map01120)
* Biosynthesis of cofactors (map01240)

Modules:
* Pyridoxal phosphate biosynthesis, erythrose-4P => pyridoxal-P (M00124)

Diseases:
* Pyridoxamine-5'-phosphate oxidase (PNPO) deficiency (H01124)

Functional classification:
* Enzymes > 1. Oxidoreductases > 1.4  Acting on the CH-NH2 group of donors > 1.4.3  With oxygen as acceptor > 1.4.3.5  pyridoxal 5'-phosphate synthase

Genes in model organisms:
* Homo sapiens (human): PNPO
* Mus musculus (house mouse): Pnpo
* Drosophila melanogaster (fruit fly): sgll, CG31473
* Caenorhabditis elegans (nematode): F57B9.1
* Saccharomyces cerevisiae (budding yeast): PDX3, YGR017W
* Arabidopsis thaliana (thale cress): AT2G46580
* Escherichia coli K-12 MG1655: pdxH
* Rattus norvegicus (rat): Pnpo
* Danio rerio (zebrafish): pnpo
* Schizosaccharomyces pombe (fission yeast): pdx3
* Oryza sativa japonica (Japanese rice): 9271623
* Mycobacterium tuberculosis H37Rv: pdxH
* Pseudomonas aeruginosa PAO1: pdxH
* Synechocystis sp. PCC 6803: pdxH

Cross-references:
* COG: COG0259
* GO: 0004733

References:
* Musayev FN et al. Structure and properties of recombinant human pyridoxine 5'-phosphate oxidase. Protein Sci 12:1455-63 (2003) doi:10.1110/ps.0356203
* Safo MK et al. Structure of Escherichia coli pyridoxine 5'-phosphate oxidase in a tetragonal crystal form: insights into the mechanistic pathway of the enzyme. Acta Crystallogr D Biol Crystallogr 61:599-604 (2005) doi:10.1107/S0907444905005512
